# T-box(Val) regulon

Organism: Streptococcus thermophilus CNRZ1066
Source: RegPrecise 3
Regulator type: RNA regulatory element
Size: 3 genes in 1 operons
Method: comparative genomics reconstruction; positions are relative to the first gene's start codon

Regulated operons:
Operon SP_0565-rimL-valS
  Element: ATAAGACTATTCAGA... at -321 (score 46.1)
  SP_0565 (str0474): Conserved protein/domain typically associated with flavoprotein oxygenases, DIM6/NTAB family, putative
  rimL (str0476): Acetyltransferase (EC 2.3.1.-)
  valS (str0477): Valyl-tRNA synthetase (EC 6.1.1.9)

Biological process: Amino acid metabolism
Effector: Val-tRNA
Regulator family: RF00230
Regulog: T-box(Val) - Streptococcaceae
